Reaction: 1,2-Diacyl-sn-glycerol(16:1(9Z)/16:0) (MNXM1091520) + Phosphatidylcholine(22:6(4Z,7Z,10Z,13Z,16Z,19Z)/16:0) (MNXM1093810) = 1-22:6(4Z,7Z,10Z,13Z,16Z,19Z)-2-lysophosphatidylcholine (MNXM1091655) + Triacylglycerol (16:1(9Z)/16:0/16:0) (MNXM1094190)
Not balanced or not checked.

The same reaction in each source database:
- BiGG: 1-22:6(4Z,7Z,10Z,13Z,16Z,19Z)-2-lysophosphatidylcholine + Triacylglycerol (16:1(9Z)/16:0/16:0) = 1,2-Diacyl-sn-glycerol(16:1(9Z)/16:0) + Phosphatidylcholine(22:6(4Z,7Z,10Z,13Z,16Z,19Z)/16:0)

Names: Phospholipid: diacylglycerol acyltransferase (16:1(9Z)/16:0/16:0)

Source identifiers: BiGG PLDAGAT_HDE_PALM_PALM_PC_7_c
MetaNetX MNXR161506
